Kinetic measurements of one enzymatic reaction
Rattus norvegicus: 3(or 17)beta-hydroxysteroid dehydrogenase (EC 1.1.1.51), Akr1c12 (Q2MHD9). Source: Purification and some properties of two enzymes from rat liver cytosol that catalyze carbonyl reduction of 6-tert-butyl-2, 3-epoxy-5-cyclohexene-1,4-dione, a metabolite of 3-tert-butyl-4-hydroxyanisole (PMID 9882448).
  forward direction; tissue liver; rate law Michaelis-Menten; pH 6, 30 °C; Vmax 1.883e-05 katal g^-1, Km(6-tert-Butyl-2,3-epoxy-5-cyclohexene-1,4-dione) 0.000267 M, concentration(NADPH) 0.00016 M, concentration(6-tert-Butyl-2,3-epoxy-5-cyclohexene-1,4-dione) 0.001 M
  forward direction; tissue liver; rate law Michaelis-Menten; pH 6, 30 °C; Km(NADPH) 1.5e-05 M, Vmax 1.883e-05 katal g^-1, concentration(6-tert-Butyl-2,3-epoxy-5-cyclohexene-1,4-dione) 0.0002 M

Reaction: H+ + NADPH + 6-tert-Butyl-2,3-epoxy-5-cyclohexene-1,4-dione <-> NADP+ + 6-tert-Butyl-2,3-epoxy-4(R)-hydroxy-5-cyclohexene-1-one (SABIO-RK)